Pathway figure: Activation of the cGAS–STING signaling pathway drives the progression of cardiovascular diseases
Paper: cGAS–STING signaling pathway as a therapeutic target in human diseases. Yang Xiao, et al. Chin Med J (Engl). 2025 Nov 21;138(24). PMC12721782, F8
Candidate Homo sapiens genes, from OCR of the figure and alias matching: CGAS, TBK1, IRF3, CXCL10, IFIT1, NLRP3

Caption: Activation of the cGAS–STING signaling pathway drives the progression of cardiovascular diseases. The cGAS–STING signaling pathway contributes to cardiovascular pathogenesis through distinct mechanisms: (A) Exacerbates ischemia-reperfusion injury by promoting proinflammatory M1 macrophage polarization to induce myocardial infarction. (B) Drive ventricular remodeling via fibrosis-mediated chronic inflammation to promote heart failure. (C) Promotion of cardiomyopathy progression through inflammation and cardiomyocyte pyroptosis. ATP: Adenosine triphosphate; cGAS: Cyclic GMP-AMP synthase; cGAMP: Cyclic GMP-AMP; CXCL10: C-X-C motif ligand 10; dsDNA: Double-stranded DNA; ER: Endoplasmic reticulum; GTP: Guanosine triphosphate; HF: Heart failure; IFIT1: Interferon-induced protein with tetratricopeptide repeats 1; IFN: Interferon; IKK: Inhibitor of NF-κB: kinase/IκB kinase; IL: Interleukin; IRF3: Interferon regulatory factor; ISGs: Interferon-stimulated genes; mtDNA: Mitochondrial DNA; NF-κB: Nuclear factor kappa B; NLRP3: NOD-like receptor protein 3; STING: Stimulator of interferon genes; TBK1: Tank binding kinase 1; TNF-α: Tumor necrosis factor α. Created with BioRender.com
